Curated chemical-gene interactions, Comparative Toxicogenomics Database
Organism: Gallus gallus

Interactions in context:
- [Nimodipine co-treated with the compound] inhibits the reaction [methamidophos results in increased activity of CAPN1 protein] (PMID 22974967)
- [Nimodipine co-treated with the compound] inhibits the reaction [tri-o-cresyl phosphate results in increased activity of CAPN1 protein] (PMID 22974967)

Compound: Calcium Gluconate (MeSH D002125)
